catechol oxidase (dimerizing)
Rhea reaction RHEA:12809

Enzyme classification: EC 1.1.3.14, catechol oxidase (dimerizing)
Equation: 4 catechol + 3 O2 = 2 dibenzo[1,4]dioxin-2,3-dione + 6 H2O
Left side:
- 4 x catechol: CHEBI:18135; formula C6H6O2, charge 0; SMILES Oc1ccccc1O
- 3 x O2 [dioxygen]: CHEBI:15379; formula O2, charge 0; SMILES O=O
Right side:
- 2 x dibenzo[1,4]dioxin-2,3-dione [dibenzo[1,4]dioxine-2,3-dione]: CHEBI:17036; formula C12H6O4, charge 0; SMILES O=c1cc2oc3ccccc3oc-2cc1=O
- 6 x H2O [water]: CHEBI:15377; formula H2O, charge 0; SMILES O
Reaction SMILES (left to right): OC1=C(O)C=CC=C1.OC1=C(O)C=CC=C1.OC1=C(O)C=CC=C1.OC1=C(O)C=CC=C1.O=O.O=O.O=O>>O=C1C=C2OC3=CC=CC=C3OC2=CC1=O.O=C1C=C2OC3=CC=CC=C3OC2=CC1=O.[H]O[H].[H]O[H].[H]O[H].[H]O[H].[H]O[H].[H]O[H]
Status: approved, chemically balanced.
Gene Ontology function: GO:0047731 catechol oxidase (dimerizing) activity
Cross-references: MetaCyc CATECHOL-OXIDASE-DIMERIZING-RXN; KEGG R00080

Literature: PMID:14217190
